Caption: Schematic diagram representing the relative contents of the significantly discriminant metabolites in their corresponding biosynthetic pathways across 51 plant species and across plant spatial parts. The modified pathway was adapted from the KEGG database (http://www.genome.jp/kegg/). The heatmap represents the mean value of the peak area for the discriminant metabolites detected across spatial parts (leaves and stems) for the three plant families (Asteraceae, Fabaceae, and Rosaceae). The discriminant metabolites among leaf and stem extracts are indicated in red and blue fonts, respectively. The colors of the heat map for metabolite levels represent their average fold-change values
Paper: Exploring the metabolomic diversity of plant species across spatial (leaf and stem) components and phylogenic groups. Sunmin Lee, et al. BMC Plant Biol. 2020;20:39. PMC6986006, Fig. 2
Pathway figure: Schematic diagram representing the relative contents of the significantly discriminant metabolites in their corresponding biosynthetic pathways across 51 plant species and across plant spatial parts
